Organism: Pasteurella multocida (strain Pm70)

Member: Cytochrome c-552, gene nrfA (PM0023), UniProt Q9CPL4, EC 1.7.2.2
  6 Fe(III)-[cytochrome c] + NH4(+) + 2 H2O = 6 Fe(II)-[cytochrome c] + nitrite + 8 H(+) [RHEA:13089]
  Cofactors: Ca(2+), heme c
  Location: Periplasm
  Function: Catalyzes the reduction of nitrite to ammonia, consuming six electrons in the process.
  Evidence for the pathway: by sequence model

Pathway: nitrate reduction (assimilation) (nitrogen metabolism) in Pasteurella multocida (strain Pm70).
